CSF3R: innate immunity interactions
Curated in InnateDB. Organism: Homo sapiens.

- ATF2 interacts with CSF3R (physical association). chromatin immunoprecipitation assay, monocyte, histiocytic lymphoma cell, PMID 14734562
- CEBPE interacts with CSF3R (physical association). electrophoretic mobility supershift assay, fibroblast, kidney, PMID 10233885
- CSF3R interacts with CEBPA (physical association). chromatin immunoprecipitation assay, monocyte, histiocytic lymphoma cell, PMID 14734562
- CSF3R interacts with Cebpa (physical association; Cebpa dna). electrophoretic mobility supershift assay, fibroblast, kidney, PMID 10233885
- CSF3R physically interacts with Cish (physical interaction). affinity chromatography technology, pro-B cell, peripheral blood, PMID 15470047
- CSF3R physically interacts with Inpp5d (physical interaction). affinity chromatography technology, pro-B cell, peripheral blood, PMID 15470047
- CSF3R physically interacts with Shc1 (physical interaction). affinity chromatography technology, pro-B cell, peripheral blood, PMID 15470047
- NCOA6 interacts with CSF3R (physical association). chromatin immunoprecipitation assay, monocyte, histiocytic lymphoma cell, PMID 14734562
- SOCS3 interacts with CSF3R (physical association). anti bait coimmunoprecipitation, monocyte, histiocytic lymphoma cell, PMID 12133942